Reaction: L-kynurenine hydrolase
KEGG reaction R00987

[Equation]
L-Kynurenine + H2O <=> Anthranilate + L-Alanine

[Compounds]
* H2O (C00001, H2O)
* L-Alanine (C00041, C3H7NO2)
* Anthranilate (C00108, C7H7NO2)
* L-Kynurenine (C00328, C10H12N2O3)

[Substrate-product pairs]
* L-Alanine / L-Kynurenine (RC00284)
* Anthranilate / L-Kynurenine (RC00415)

[Pathways]
* Tryptophan metabolism (map00380)
* Metabolic pathways (map01100)

[Enzymes]
* kynureninase (EC 3.7.1.3)

[Orthologs]
* kynureninase (KYNU, kynU, K01556): human KYNU; budding yeast BNA5

[Cross-references]
* RHEA: 16816
